KAT2A
Organism: Homo sapiens

Complexes listed under this subunit:
1. KAT2A-Oxoglutarate dehydrogenase complex: DLD, DLST, OGDH, KAT2A [CORUM; PMID 29211711]
2. ADA: TADA2A, TADA3, BPTF, LAPTM5, TADA2B, KAT2A, KAT2B, CECR2 [Compleat; PMID 10490601]
3. KAT2A x2 [PDB; PDB:3d7c, PDB:5trl, PDB:8h65, PDB:8h6d, PDB:8h6c, PDB:5trm, PDB:8e6o, PDB:6j3p]
4. Ada2p/Gcn5p/Ada3 transcription activator complex: TADA2A, TADA3, BPTF, LAPTM5, TADA2B, KAT2A, KAT2B, TADA1, CECR2 [Compleat; PMID 10490601]
5. HT_SC_Cluster9: MED7, MED14, TADA2A, MED6, IVL, CCNC, CDK8, TAF6, BPTF, MED21, TADA2B, KAT2A, KAT2B, MED10, CDK19, CECR2, MED11, MED31, TAF6L [Compleat]